Organism: Homo sapiens

Regulation collected from pathway and interaction resources:
- MYC (Myc proto-oncogene protein) activates [this gene product] [SPIKE; PMID 17093053]
- ESR1 (Estrogen receptor) induces transcription of [this gene product] [HTRI, HTRIdb, DoRothEA confidence D; PMID 20034404]

Intercellular roles and location: intracellular

Target: PWP1
Identifier: Q13610
Protein name: Periodic tryptophan protein 1 homolog